Caption: Proposed biosynthetic pathways leading to some benzenoid compounds in petunia. CoA-dependent, β-oxidative pathway of side chain shortening is shown in blue, whereas CoA-independent, non-β-oxidative pathway is shown in black. Red arrows show CoA-dependent and non-β-oxidative pathway. Solid arrows indicate established biochemical reactions, whereas broken arrows indicate possible steps not yet described. The conversion of cinnamoyl-CoA to benzoyl-CoA has already been described in mammals (). BSMT and SAMT, S-adenosyl-l-Met:benzoic acid/salicylic acid and salicylic acid carboxyl methyltransferase, respectively; BA2H, benzoic acid 2-hydroxylase; BZL, benzoate:CoA ligase; C4H, cinnamic acid-4-hydroxylase; SA GTase, UDP-Glc:salicylic acid glucosyltransferase. Volatile benzenoid/phenylpropanoid-related compounds shown with a yellow background were analyzed in petunia floral scent and in petal tissue. Additionally, the pools of l-Phe and benzoic acid were also evaluated.
Paper: Understanding in Vivo Benzenoid Metabolism in Petunia Petal Tissue. Jennifer Boatright, et al. Plant Physiol. 2004 Aug;135(4):1993-2011. PMC520771, F1
Pathway figure: Proposed biosynthetic pathways leading to some benzenoid compounds in petunia
